Inflammasomes

Organism: Homo sapiens
Source: Reactome R-HSA-622312

In contrast to NOD1/2 some NLRPs function as large macromolecular complexes called 'Inflammasomes'. These multiprotein platforms control activation of the cysteinyl aspartate protease caspase-1 and thereby the subsequent cleavage of pro-interleukin 1B (pro-IL1B) into the active proinflammatory cytokine IL1B. Activation of caspase-1 is essential for production of IL1B and IL18, which respectively bind and activate the IL1 receptor (IL1R) and IL18 receptor (IL18R) complexes. IL1R and IL18R activate NFkappaB and other signaling cascades.
As the activation of inflammasomes leads to caspase-1 activation, inflammasomes can be considered an upstream step of the IL1R and IL18R signaling cascades, linking intracellular pathogen sensing to immune response pathways mediated by Toll-Like Receptors (TLRs). Monocytes and macrophages do not express pro-IL1B until stimulated, typically by TLRs (Franchi et al. 2009). The resulting pro-IL1B is not converted to IL1B unless a second stimulus activates an inflammasome. This requirement for two distinct stimuli allows tight regulation of IL1B/IL18 production, necessary because excessive IL-1B production is associated with numerous inflammatory diseases such as gout and rheumatoid arthritis (Masters et al. 2009).
There are at least four subtypes of the inflammasome, characterized by the NLRP. In addition the protein AIM2 can form an inflammasome. All activate caspase-1. NLRP1 (NALP1), NLRP3 (Cryopyrin, NALP3), IPAF (CARD12, NLRC4) and AIM2 inflammasomes all have clear physiological roles in vivo. NLRP2, NLRP6, NLRP7, NLRP10 and NLRP12 have been demonstrated to modulate caspase-1 activity in vitro but the significance of this is unclear (Mariathasan and Monack, 2007).
NLRP3 and AIM2 bind the protein 'apoptosis-associated speck-like protein containing a CARD' (ASC, also called PYCARD), via a PYD-PYD domain interaction. This in turn recruits procaspase-1 through a CARD-CARD interaction. NLRP1 and IPAF contain CARD domains and can bind procaspase-1 directly, though both are stimulated by ASC. Oligomerization of NLRPs is believed to bring procaspases into close proximity, leading to 'induced proximity' auto-activation (Boatright et al. 2003). This leads to formation of the active caspase tetramer. NLRPs are generally considered to be cytoplasmic proteins, but there is evidence for cytoplasmic-nuclear shuttling of the family member CIITA (LeibundGut-Landmann et al. 2004) and tissue/cell dependent NALP1 expression in the nucleus of neurons and lymphocytes (Kummer et al. 2007); the significance of this remains unclear.
Evidence (PubMed): 12620239, 17186029, 15162420, 17164409, 20303873, 19120479, 19302049, 19120480

Parent pathway: Nucleotide-binding domain, leucine rich repeat containing receptor (NLR) signaling pathways
Contains the pathways:
- The NLRP1 inflammasome
- The IPAF inflammasome
- The AIM2 inflammasome
- The NLRP3 inflammasome

Members (sub-pathways included) (21): AIM2, APP, BCL2, BCL2L1, CASP1, HMOX1, HSP90AB1, MEFV, NFKB1, NFKB2, NLRC4, NLRP1, NLRP3, P2RX7, PANX1, PSTPIP1, PYCARD, RELA, SUGT1, TXN, TXNIP
Salmonella enterica subsp. enterica serovar Typhimurium str. LT2 genes: fliC, fljB, prgJ
Staphylococcus aureus genes: hly